Causal activity model. Organism: Saccharomyces cerevisiae S288C.

1. telomeric repeat DNA binding, enabled by PIF1 [direct assay: PMID 30068549]

Gene products: PIF1

Model: enabled by PIF1 Scer